MNXR175226: 5'-acylphosphoadenosine hydrolase

Reaction: Carboxylates (MNXM496984) + AMP (MNXM728294) = CPD-608 (MNXM507054) + H2O (WATER)
Not balanced or not checked.
EC numbers: 3.6.1.20 (5'-acylphosphoadenosine hydrolase)

The same reaction in each source database:
- ModelSEED rxn18966 (5'-acylphosphoadenosine hydrolase; 5'-acylphosphoadenosine acylhydrolase; 5-ACYLPHOSPHOADENOSINE-HYDROLASE-RXN.c; 5-phosphoadenosine hydrolase): H2O + CPD-608 = AMP + 2 H+ + Carboxylates
